Kinetic measurements of one enzymatic reaction
Homo sapiens: unspecific monooxygenase (EC 1.14.14.1), CYP1A2 (P05177). Source: Functional characterization of four allelic variants of human cytochrome P450 1A2 (PMID 14725854).
  - forward direction; recombinant; pH 7.4, 37 °C; kcat 0.1833 ± 0.015 s^-1, Km(2-Amino-1-methyl-6-phenylimidazo[4,5-b]pyridine) 7.1e-05 ± 1.3e-05 M, kcat/Km(2-Amino-1-methyl-6-phenylimidazo[4,5-b]pyridine) 2667 M^-1 s^-1, concentration(unknown compound) 1e-07 M
  - forward direction

Reaction: H+ + NADPH + O2 + 2-Amino-1-methyl-6-phenylimidazo[4,5-b]pyridine <-> H2O + NADP+ + 2-Hydroxyamino-1-methyl-6-phenylimidazo[4,5-b]pyridine (SABIO-RK)